Signaling cascade for the aberrant TRPV4 and calcium activation in endometrial cancer
Calcium and TRPV4 promote metastasis by regulating cytoskeleton through the RhoA/ROCK1 pathway in endometrial cancer. Xingchen Li, et al. Cell Death Dis. 2020 Nov;11(11):1009. PMC7683721, F7

Possible Homo sapiens genes, matched automatically to the figure's text: PXN, TRPV4, RHOA, ROCK1
